EC 1.14.99.29: deoxyhypusine monooxygenase (BRENDA) (part 1 of 2)
Reaction: [eIF5A]-deoxyhypusine + AH2 + O2 = [eIF5A]-hypusine + A + H2O
Class: Oxidoreductases > Acting on paired donors, with incorporation or reduction of molecular oxygen > Miscellaneous
Synonyms: deoxyhypusine hydroxylase, deoxyhypusine hydroxylase homologue nero, deoxyhypusyl hydroxylase, DOHH, DOOH, hDOHH, Lia1, More, nero, oxygenase, deoxyhypusine di-
MetaCyc pathways: hypusine biosynthesis

Abbruzzese, A.; Park, M.H.; Folk J.E. Deoxyhypusine hydroxylase from rat testis. Partial purification and characterization (1986), J. Biol. Chem., 261, 3085-3089.
Organisms: Rattus norvegicus
Substrates and products: N'-(4-aminobutyl)lysine + electron donor + O2 -> N'-(4-amino-2-hydroxybutyl)lysine + oxidized electron donor + H2O (i.e. deoxyhypusine; product: i.e. hypusine)
Cofactors: no activity with NADPH, ascorbic acid, mercaptoethylamine, mercaptoacetic acid
Activators (+): sulfhydryl compound (absolute requirement of partially purified enzyme, not necessary for crude extract)
Inhibitors (-): 1,10-phenanthroline (complete inhibition at 0.01 mM); CaCl2 (98% of initial activity at 0.005 mM); Co(C2H3O2)2 (94% of initial activity at 0.005 mM); EDTA (high ionic strength EDTA, Tris concentrations above 30 mM); FeCl3 (65% of initial activity at 0.005 mM); FeSO4 (13% of initial activity at 0.005 mM); MnCl2 (64% of initial activity at 0.005 mM); no inhibition by CuSO4, HgCl2, MgCl2, CdSO4 at 0.005 mM; partial reconstitution of 0.01 mM 1,10-phenanthroline inhibited activity with Co(C2H3O2)2 at 0.03 mM or FeSO4 at 0.005 mM; NiSO4 (72% of initial activity at 0.005 mM); pyridine 2,3-dicarboxylate; Pyridine 2,4-dicarboxylate; Pyridine 2,5-dicarboxylate; Pyridine 3,4-dicarboxylate; Pyridine 3,5-dicarboxylate; ZnCl2 (93% of initial activity at 0.005 mM)
KM: 0.000052 mM for deoxyhypusine
Specific activity: corresponds to 2.8 pmol/min/mg for partially purified enzyme; 416 µmol/min/mg
Source tissue: distribution in mammals; testis
pH optimum: 7-7.5 (in 20 mM Tris buffer)
Temperature optimum: 37 °C (assay at)
Stability: 20 mM Tris buffer stabilizes; freezing/thawing, stable for numerous times; sulfhydryl compound necessary
Storage: -20°C, stable for at least 6 months
Purification: partial

Park, M.H.; Cooper, H.L.; Folk, J.E. The biosynthesis of protein-bound hypusine (N epsilon-(4-amino-2-hydroxybutyl)lysine). Lysine as the amino acid precursor and the intermediate role of deoxyhypusine (N epsilon-(4-aminobutyl)lysine) (1982), J. Biol. Chem., 257, 7217-7222.
Organisms: Cricetulus griseus
Substrates and products: N'-(4-aminobutyl)lysine + electron donor + O2 -> N'-(4-amino-2-hydroxybutyl)lysine + oxidized electron donor + H2O (i.e. deoxyhypusine; product: i.e. hypusine)
Inhibitors (-): 2,2'-dipyridyl; desferrioxamine mesylate; Picolinic acid
Source tissue: ovary

Clement, P.M.J.; Hanauske-Abel, H.M.; Wolff, E.C.; Kleinman, H.K.; Park, M.H. The antifungal drug ciclopirox inhibits deoxyhypusine and proline hydroxylation, endothelial cell growth and angiogenesis in vitro (2002), Int. J. Cancer, 100, 491-498.
Organisms: Homo sapiens
Substrates and products: N'-(4-aminobutyl)lysine + electron donor + O2 -> N'-(4-amino-2-hydroxybutyl)lysine + oxidized electron donor + H2O (i.e. deoxyhypusine; product: i.e. hypusine)
Inhibitors (-): 2,2'-dipyridyl (IC50 0.026 mM); ciclopirox (IC50 0.005 mM, complete inhibition above 0.01 mM); deferiprone (IC50 0.117 mM); desferrioxamine B (IC50 0.016 mM); mimosine (IC50 0.191 mM)
IC50: 0.005 mM for ciclopirox (IC50 0.005 mM, complete inhibition above 0.01 mM); 0.016 mM for desferrioxamine B (IC50 0.016 mM); 0.026 mM for 2,2'-dipyridyl (IC50 0.026 mM); 0.117 mM for deferiprone (IC50 0.117 mM); 0.191 mM for mimosine (IC50 0.191 mM)
Source tissue: umbilical vein endothelium
Application: medicine (ciclopirox inhibits cell proliferation and angiogenesis in vitro)

Beninati, S.; Ferraro, G.; Abbruzzese, A. Catalytic properties of deoxyhypusine hydroxylase (1990), Ital. J. Biochem., 39, 183A-185A.
Organisms: Rattus norvegicus
Substrates and products: N'-(4-aminobutyl)lysine + electron donor + O2 -> N'-(4-amino-2-hydroxybutyl)lysine + oxidized electron donor + H2O (i.e. deoxyhypusine; product: i.e. hypusine)
Inhibitors (-): 2,2'-dipyridyl; EDTA; no inhibition by 2-oxoglutarate, 2-oxoadipinate, 2-oxosuccinate, 3-oxoglutarate, glutarate, malonate, pyruvate; Picolinic acid; pyridine 2,3-dicarboxylate (inhibitory effect of pyridine depends on the carboxyl group position); Pyridine 2,4-dicarboxylate (inhibitory effect of pyridine depends on the carboxyl group position); Pyridine 2,5-dicarboxylate (inhibitory effect of pyridine depends on the carboxyl group position); Pyridine 3,4-dicarboxylate (inhibitory effect of pyridine depends on the carboxyl group position); Pyridine 3,5-dicarboxylate (inhibitory effect of pyridine depends on the carboxyl group position)
Source tissue: testis

Hanauske-Abel, H.M.; Park, M.H.; Hanauske, A.R.; Popowicz, A.M.; Lalande, M.; Folk, J.E. Inhibition of the G1-S transition of the cell cycle by inhibitors of deoxyhypusine hydroxylation (1994), Biochim. Biophys. Acta, 1221, 115-124.
Organisms: Cricetulus griseus, Homo sapiens
Substrates and products: N'-(4-aminobutyl)lysine + electron donor + O2 -> N'-(4-amino-2-hydroxybutyl)lysine + oxidized electron donor + H2O (i.e. deoxyhypusine; product: i.e. hypusine) [Cricetulus griseus, Homo sapiens]
Inhibitors (-): 2-(2-hydroxy-5-methylphenyl)-1,3-thiazole-4-carboxylic acid (inhibition in vitro and in cells) [Cricetulus griseus]; 2-(2-hydroxy-5-methylphenyl)-4,5-dihydro-1,3-thiazole-4-carboxylic acid (inhibition in vitro and in cells) [Cricetulus griseus, Homo sapiens]; mimosine (reversible inhibition) [Cricetulus griseus]; mimosine (S-isomer, complete inhibition at 0.2 mM in LAZ463 cells) [Homo sapiens]; no inhibition by S-isomers of kojic acid, 3-pyridylalanine, 4-pyridylalanine at 0.3 mM in vitro and at 0.2 mM in cells, no inhibition by 2-(2-aminophenyl)-1,3-thiazole-4-carboxylic acid at 0.4 mM in cells [Cricetulus griseus]

Csonga, R.; Ettmayer, P.; Auer, M.; Eckerskorn, C.; Eder, J.; Klier, H. Evaluation of the metal ion requirement of the human deoxyhypusine hydroxylase from HeLa cells using a novel enzyme assay (1996), FEBS Lett., 380, 209-214.
Organisms: Homo sapiens
Substrates and products: N'-(4-aminobutyl)lysine + electron donor + O2 -> N'-(4-amino-2-hydroxybutyl)lysine + oxidized electron donor + H2O (i.e. deoxyhypusine; product: i.e. hypusine)
Metals and ions: Fe2+ (1.5-fold activation at 0.001 mM); Fe3+ (1.5-fold activation at 0.001 mM)
Inhibitors (-): 2,2'-dipyridyl (IC50 0.029 mM); 4,6-diphenyl-1-hydroxy-pyridine-2-one (IC50 0.0007 mM); ciclopirox (IC50 0.0006 mM); Co(C2H3O2)2 (above 0.01 mM); CuCl2 (above 0.01 mM); EDTA (IC50 0.0003 mM); metipirox (IC50 0.0028 mM); mimosine (IC50 0.0033 mM); Mn(C2H3O2)2 (above 0.001 mM); partial reconstitution of chelator inhibited activity with CuCl2 or Zn(C2H3O2)2; Ni(C2H3O2)2 (above 0.001 mM); Zn(C2H3O2)2 (above 0.01 mM)
IC50: 0.0003 mM for EDTA (IC50 0.0003 mM); 0.0006 mM for ciclopirox (IC50 0.0006 mM); 0.0007 mM for 4,6-diphenyl-1-hydroxy-pyridine-2-one (IC50 0.0007 mM); 0.0028 mM for metipirox (IC50 0.0028 mM); 0.0033 mM for mimosine (IC50 0.0033 mM); 0.029 mM for 2,2'-dipyridyl (IC50 0.029 mM)
Source tissue: HeLa-S3 cell
pH optimum: 7.5 (assay in 50 mM sodium phosphate buffer)
Temperature optimum: 37 °C (assay at)

Abbruzzese, A.; Hanauske-Abel, H.M.; Park, M.H.; Henke, S.; Folk, J.E. The active site of deoxyhypusyl hydroxylase: use of catecholpeptides and their component chelator and peptide moieties as molecular probes (1991), Biochim. Biophys. Acta, 1077, 159-166.
Organisms: Rattus norvegicus
Substrates and products: N'-(4-aminobutyl)lysine + electron donor + O2 -> N'-(4-amino-2-hydroxybutyl)lysine + oxidized electron donor + H2O (i.e. deoxyhypusine; product: i.e. hypusine)
Inhibitors (-): 2,3-Dihydroxybenzoic acid (slight inhibition at 2 mM); 3,4-dihydroxybenzoic acid (above 50% inhibition at 2 mM); ethyl 3,4-dihydroxybenzoate (IC50 0.5 mM); methyl 2,3-dihydroxybenzoate (IC50 1.6 mM); N1-acetyl-L-Orn-L-Pro-Gly (above 2 mM); N1-acetyl-N4-(2,3-dihydroxybenzoyl)-L-Orn-L-Pro-Gly (IC50 0.2 mM); N1-acetyl-N4-(3,4-dihydroxybenzoyl)-L-Orn-L-Pro-Gly (IC50 0.03 mM)
Ki: 0.032 mM for N1-acetyl-N4-(3,4-dihydroxybenzoyl)-L-Orn-L-Pro-Gly (competitive inhibition)
IC50: 0.03 mM for N1-acetyl-N4-(3,4-dihydroxybenzoyl)-L-Orn-L-Pro-Gly (IC50 0.03 mM); 0.2 mM for N1-acetyl-N4-(2,3-dihydroxybenzoyl)-L-Orn-L-Pro-Gly (IC50 0.2 mM); 0.5 mM for ethyl 3,4-dihydroxybenzoate (IC50 0.5 mM); 1.6 mM for methyl 2,3-dihydroxybenzoate (IC50 1.6 mM)
Specific activity: corresponds to 2.8 pmol/min/mg for partially purified enzyme; 416 µmol/min/mg
Source tissue: testis
pH optimum: 7-7.5 (in 20 mM Tris buffer)
Temperature optimum: 37 °C (assay at)

Andrus, L.; Szabo, P.; Grady, R.W.; Hanauske, A.R.; Huima-Byron, T.; Slowinska, B.; Zagulska, S.; Hanauske-Abel, H.M. Antiretroviral effects of deoxyhypusyl hydroxylase inhibitors. A hypusine-dependent host cell mechanism for replication of human immunodeficiency virus type 1 (HIV-1) (1998), Biochem. Pharmacol., 55, 1807-1818.
Organisms: Homo sapiens
Substrates and products: N'-(4-aminobutyl)lysine + electron donor + O2 -> N'-(4-amino-2-hydroxybutyl)lysine + oxidized electron donor + H2O (i.e. deoxyhypusine; product: i.e. hypusine)
Inhibitors (-): deferiprone (0.2 mM in cells); mimosine (0.2 mM in cells)
Source tissue: T-lymphocyte

Abbruzzese, A.; Park, M.H.; Beninati, S.; Folk, J.E. Inhibition of deoxyhypusine hydroxylase by polyamines and by a deoxyhypusine peptide (1989), Biochim. Biophys. Acta, 997, 248-255.
Organisms: Cricetulus griseus, Rattus norvegicus
Substrates and products: N'-(4-aminobutyl)lysine + electron donor + O2 -> N'-(4-amino-2-hydroxybutyl)lysine + oxidized electron donor + H2O (i.e. deoxyhypusine; product: i.e. hypusine) [Cricetulus griseus, Rattus norvegicus]
Inhibitors (-): 1,10-Diaminodecane (94% of initial activity at 2 mM) [Rattus norvegicus]; 1,3-diaminopropane (86% of initial activity at 0.5 mM) [Rattus norvegicus]; 1,6-diaminohexane (97% of initial activity at 2 mM) [Rattus norvegicus]; 1,7-Diaminoheptane (91% of initial activity at 2 mM) [Rattus norvegicus]; 1,8-diaminooctane (93% of initial activity at 2 mM) [Rattus norvegicus]; cadaverine (87% of initial activity at 0.5 mM) [Rattus norvegicus]; caldine (47% of initial activity at 0.5 mM) [Rattus norvegicus]; Lys-Thr-Gly-deoxyhypusine-His-Gly-His-Ala-Lys (competitive inhibition) [Cricetulus griseus]; no inhibition at 2 mM N-(2-cyanopropyl)-3-cyanopropylamine [Rattus norvegicus]; N-(2-cyanoethyl)butane-1,4-diamine (80% of initial activity at 2 mM) [Rattus norvegicus]; N-(3-cyanopropyl)propane-1,3-diamine (79% of initial activity at 2 mM) [Rattus norvegicus]; putrescine (85% of initial activity at 0.5 mM) [Rattus norvegicus]; spermidine (58% of initial activity at 0.5 mM) [Rattus norvegicus]; spermine (41% of initial activity at 0.5 mM) [Rattus norvegicus]; thermine (35% of initial activity at 0.5 mM) [Rattus norvegicus]
Ki: 0.25 mM for spermine (competitive inhibition) [Rattus norvegicus]; 0.44 mM for Lys-Thr-Gly-deoxyhypusine-His-Gly-His-Ala-Lys (competitive inhibition) [Cricetulus griseus]
Source tissue: ovary [Cricetulus griseus]; testis [Rattus norvegicus]
pH optimum: 7-7.5 (in 20 mM Tris buffer) [Rattus norvegicus]
Temperature optimum: 37 °C (assay at) [Rattus norvegicus]

Abbruzzese, A.; Liguori, V.; Park, M.H. Deoxyhypusine hydroxylase (1988), Adv. Exp. Med. Biol., 250, 459-466.
Organisms: Rattus norvegicus
Substrates and products: N'-(4-aminobutyl)lysine + electron donor + O2 -> N'-(4-amino-2-hydroxybutyl)lysine + oxidized electron donor + H2O (i.e. deoxyhypusine; product: i.e. hypusine)
Activators (+): sulfhydryl compound
Inhibitors (-): 1,10-phenanthroline (complete inhibition at 0.01 mM); FeSO4 (13% of initial activity at 0.005 mM); partial reconstitution of 0.01 mM 1,10-phenanthroline inhibited activity with Co(C2H3O2)2 at 0.03 mM or FeSO4 at 0.005 mM; Picolinic acid
KM: 0.000052 mM for deoxyhypusine
Specific activity: corresponds to 2.8 pmol/min/mg for partially purified enzyme; 416 µmol/min/mg
Source tissue: distribution in mammals
pH optimum: 7-7.5 (in 20 mM Tris buffer)

Kim, Y.S.; Kang, K.R.; Wolff, E.C.; Bell, J.K.; McPhie, P.; Park, M.H. Deoxyhypusine hydroxylase is an Fe(II)-dependent, HEAT-repeat enzyme. Identification of amino acid residues critical for Fe(II) binding and catalysis (2006), J. Biol. Chem., 281, 13217-13225.
Organisms: Homo sapiens
Reaction and mechanism: [eIF5A]-deoxyhypusine + reduced acceptor + O2 = [eIF5A]-hypusine + acceptor + H2O (binuclear iron mediated reaction mechanism)
Metals and ions: Iron (2 mol of iron per mol of enzyme); iron cannot be replaced by Cd2+, Co2+, Cr2+, Cu2+, Mg2+, Mn2+, Ni2+, Zn2+
Variants: E208A (little reduction in iron content of enzyme, complete loss of activity); E241A (severe reduction in iron content of enzyme, complete loss of activity); E57A (little reduction in iron content of enzyme, complete loss of activity); E90A (severe reduction in iron content of enzyme, complete loss of activity); H207A (severe reduction in iron content of enzyme, complete loss of activity); H240A (severe reduction in iron content of enzyme, complete loss of activity); H56A (severe reduction in iron content of enzyme, complete loss of activity); H89A (severe reduction in iron content of enzyme, complete loss of activity)
Renaturation: activity of metal-free apoenzyme can be restored by addition of Fe2+, but not by Cd2+, Co2+, Cr2+, Cu2+, Mg2+, Mn2+, Ni2+, Zn2+
Names used: DOHH

Kang, K.R.; Kim, Y.S.; Wolff, E.C.; Park, M.H. Specificity of the deoxyhypusine hydroxylase-eukaryotic translation initiation factor (eIF5A) interaction: identification of amino acid residues of the enzyme required for binding of its substrate, deoxyhypusine-containing eIF5A (2007), J. Biol. Chem., 282, 8300-8308.
Organisms: Homo sapiens
Natural substrates and products: eIF5A-Nepsilon-(4-aminobutyl)lysine + AH2 + O2 -> eIF5A-Nepsilon-(4-amino-2-hydroxybutyl)lysine + A + H2O (the enzyme catalyzes the final step of the post-translational synthesis of hypusine, i.e. Nepsilon-(4-amino-2-hydroxybutyl)lysine, in the eukaryotic translation initiation factor 5A, eIF5A)
Substrates and products: 6-N-[(R)-4-amino-2-hydroxybutyl]-L-lysine of human translation initiation factor 5A + electron donor + O2 -> 6-N-(4-aminobutyl)-L-lysine of human translation initiation factor 5A + oxidized electron donor + H2O (strong preference of enzyme for binding the 6-N-(4-amino-2-hydroxybutyl)-L-lysine-containing form of translation initiation factor 5A); 6-N-[(R)-4-amino-2-hydroxybutyl]-L-lysine of yeast translation initiation factor 5A + electron donor + O2 -> 6-N-(4-aminobutyl)-L-lysine of yeast translation initiation factor 5A + oxidized electron donor + H2O (strong preference of enzyme for binding the 6-N-(4-amino-2-hydroxybutyl)-L-lysine-containing form of translation initiation factor 5A); eIF5A-Nepsilon-(4-aminobutyl)lysine + AH2 + O2 -> eIF5A-Nepsilon-(4-amino-2-hydroxybutyl)lysine + A + H2O (eIF5A is the eukaryotic translation initiation factor 5A, specificity of the interaction between eIF5A and DOHH using the isoform eIF5A-1, DOHH displays a strong preference for binding the deoxyhypusine-containing form of eIF5A, over the eIF5A precursor or the hypusine-containing eIF5A, the deoxyhypusine side chain of the substrate is primarily anchored by gamma-carboxyl groups of Glu57 and Glu208 at the DOHH active site, substrate binding modelling, overview); substrate specifc bindign of recombinant wild-type and mutant enzymes, overview
Metals and ions: Fe2+ (a non-heme iron enzyme, DOHH probably contains one binuclear, diiron, active center, iron-binding active site structure of DOHH and mode of iron binding, the strictly conserved His-Glu motifs His56-Glu57, His89-Glu90, His207-Glu208 and His240-Glu241, are involved in iron binding, overview)
Inhibitors (-): iron chelators
KM: 0.000065 mM for 6-N-[(R)-4-amino-2-hydroxybutyl]-L-lysine of human translation initiation factor 5A (pH 7.5, 37°C); 0.000376 mM for 6-N-[(R)-4-amino-2-hydroxybutyl]-L-lysine of yeast translation initiation factor 5A (pH 7.5, 37°C)
Variants: E208A (severe impairment in binding of substrate translation initiation factor 5A, complete loss of activity); E208A (site-directed mutagenesis, the mutant shows severely impairment in eIF5A(deoxyhypusine) binding); E208D (impairment in binding of substrate translation initiation factor 5A, retains some activity); E208D (site-directed mutagenesis, the mutant shows reduced but not fully abolished eIF5A(deoxyhypusine) binding); E208N (site-directed mutagenesis, the mutant shows severely impairment in eIF5A(deoxyhypusine) binding); E208Q (site-directed mutagenesis, the mutant shows severely impairment in eIF5A(deoxyhypusine) binding); E241A (severe impairment in binding of substrate translation initiation factor 5A); E241A (site-directed mutagenesis, the mutant shows severely impairment in eIF5A(deoxyhypusine) binding); E57A (severe impairment in binding of substrate translation initiation factor 5A, complete loss of activity); E57A (site-directed mutagenesis, the mutant shows severely impairment in eIF5A(deoxyhypusine) binding); E57D (impairment in binding of substrate translation initiation factor 5A, retains some activity); E57D (site-directed mutagenesis, the mutant shows reduced but not fully abolished eIF5A(deoxyhypusine) binding); E57N (site-directed mutagenesis, the mutant shows severely impairment in eIF5A(deoxyhypusine) binding); E57Q (site-directed mutagenesis, the mutant shows severely impairment in eIF5A(deoxyhypusine) binding); E90A (severe impairment in binding of substrate translation initiation factor 5A); E90A (site-directed mutagenesis, the mutant shows severely impairment in eIF5A(deoxyhypusine) and iron binding); E93A (site-directed mutagenesis, the mutant shows reduced eIF5A(deoxyhypusine) binding); G214A (severe impairment in binding of substrate translation initiation factor 5A); G214A (site-directed mutagenesis, the mutant shows reduced eIF5A(deoxyhypusine) but unaltered iron binding); G247A (site-directed mutagenesis, the mutant shows 50-80% reduced activity compared to the wild-type enzyme, but is capable of binding both iron and substrate); G63A (severe impairment in binding of substrate translation initiation factor 5A); G63A (site-directed mutagenesis, the mutant shows reduced eIF5A(deoxyhypusine), but unaltered iron binding); H207A (site-directed mutagenesis, the mutant is defective in iron binding); H240A (site-directed mutagenesis, the mutant is defective in iron binding); H56A (site-directed mutagenesis, the mutant is defective in iron binding); H89A (site-directed mutagenesis, the mutant is defective in iron binding); M237A (site-directed mutagenesis, the mutant shows reduced, but existing eIF5A(deoxyhypusine) and iron binding, but is catalytically inactive); Q215 (site-directed mutagenesis, the mutant shows 50-80% reduced activity compared to the wild-type enzyme, but is capable of binding both iron and substrate); R183a (site-directed mutagenesis, the mutant shows 50-80% reduced activity compared to the wild-type enzyme, but is capable of binding both iron and substrate); R26A (site-directed mutagenesis, the mutant shows 50-80% reduced activity compared to the wild-type enzyme, but is capable of binding both iron and substrate); R88A (site-directed mutagenesis, the mutant shows 50-80% reduced activity compared to the wild-type enzyme, but is capable of binding both iron and substrate); S202A (site-directed mutagenesis, the mutant shows 50-80% reduced activity compared to the wild-type enzyme, but is capable of binding both iron and substrate)
pH optimum: 7.5 (deoxyhypusine hydroxylase assay at); 8.5 (combined deoxyhypusine synthase/deoxyhypusine hydroxylase assay at)
Temperature optimum: 37 °C (assay at)
Cloning: expression of GST-tagged wild-type and mutant enzymes in Escherichia coli strain BL21(DE3)
Purification: recombinant GST-tagged wild-type and mutant enzymes from Escherichia coli strain BL21(DE3) by glutathione affinity chromatography, the tag is cleaved off by thrombin
Names used: deoxyhypusine hydroxylase; DOHH; the enzyme belongs to the family of 2-oxoacid- and Fe(II)-dependent dioxygenases

Dong, Z.; Arnold, R.J.; Yang, Y.; Park, M.H.; Hrncirova, P.; Mechref, Y.; Novotny, M.V.; Zhang, J.T. Modulation of differentiation-related gene 1 expression by cell cycle blocker mimosine, revealed by proteomic analysis (2005), Mol. Cell. Proteomics, 4, 993-1001.
Organisms: Homo sapiens
Inhibitors (-): mimosine (inhibition of enzyme resulting in reduction of steady-state level of transcription initiation factor eIF5A. Effect does not appear to be involved in the modulation of differentiation-related gene 1 expression by mimosine)
Source tissue: HeLa cell

Park, J.H.; Aravind, L.; Wolff, E.C.; Kaevel, J.; Kim, Y.S.; Park, M.H. Molecular cloning, expression, and structural prediction of deoxyhypusine hydroxylase: a HEAT-repeat-containing metalloenzyme (2006), Proc. Natl. Acad. Sci. USA, 103, 51-56.
Organisms: Homo sapiens, Saccharomyces cerevisiae
Substrates and products: 6-N-[(R)-4-amino-2-hydroxybutyl]-L-lysine of human translation initiation factor 5A + electron donor + O2 -> 6-N-(4-aminobutyl)-L-lysine of human translation initiation factor 5A + oxidized electron donor + H2O [Homo sapiens]; 6-N-[(R)-4-amino-2-hydroxybutyl]-L-lysine of yeast translation initiation factor 5A + electron donor + O2 -> 6-N-(4-aminobutyl)-L-lysine of yeast translation initiation factor 5A + oxidized electron donor + H2O [Saccharomyces cerevisiae]
Variants: enzyme deletion mutant grows similar to wild-type in rich and minimal medium despite lack of 6-N-[(R)-4-amino-2-hydroxybutyl]-L-lysine [Saccharomyces cerevisiae]
Subunits: x * 32000, calculated [Homo sapiens]; x * 36000, calculated [Saccharomyces cerevisiae]
Molecular weight: 32000 Da (x * 32000, calculated) [Homo sapiens]; 36000 Da (x * 36000, calculated) [Saccharomyces cerevisiae]

Cano, V.S.; Jeon, G.A.; Johansson, H.E.; Henderson, C.A.; Park, J.H.; Valentini, S.R.; Hershey, J.W.; Park, M.H. Mutational analyses of human eIF5A-1--identification of amino acid residues critical for eIF5A activity and hypusine modification (2008), FEBS J., 275, 44-58.
Organisms: Homo sapiens, Saccharomyces cerevisiae
Natural substrates and products: eukaryotic translation initiation factor eIF-5A deoxyhypusine + O2 + AH2 -> eukaryotic translation initiation factor eIF-5A hypusine + H2O + A [Homo sapiens, Saccharomyces cerevisiae]; following mutants of human eIF-5A are substrates for DOHH - K47A, K47R, G49A, G52A, K55A, P74A, L91A and L101A [Saccharomyces cerevisiae]
pH optimum: 8.5 (combined deoxyhypusine synthase and hydroxylase assay) [Homo sapiens, Saccharomyces cerevisiae]
Temperature optimum: 37 °C (combined deoxyhypusine synthase and hydroxylase assay) [Homo sapiens, Saccharomyces cerevisiae]
Names used: deoxyhypusine hydroxylase [Homo sapiens, Saccharomyces cerevisiae]; DOHH [Homo sapiens]; hDOHH [Saccharomyces cerevisiae]

Huang, J.K.; Cui, Y.; Chen, C.H.; Clampitt, D.; Lin, C.T.; Wen, L. Molecular cloning and functional expression of bovine deoxyhypusine hydroxylase cDNA and homologs (2007), Protein Expr. Purif., 54, 126-133.
Organisms: Bos taurus
Protein: DOHH (Q0VC53)
Natural substrates and products: eIF5A-Nepsilon-(4-aminobutyl)lysine + AH2 + O2 -> eIF5A-Nepsilon-(4-amino-2-hydroxybutyl)lysine + A + H2O (the enzyme catalyzes the maturation of eukaryotic initiation factor 5A, synthesis of hypusine is essential for the function of eIF5A in eukaryotic cell proliferation and survival); eIF5A occurs in tumor cells, and it also acts as a cofactor of the Rev transactivator protein in HIV-1-infected cells
Substrates and products: eIF5A-Nepsilon-(4-aminobutyl)lysine + AH2 + O2 -> eIF5A-Nepsilon-(4-amino-2-hydroxybutyl)lysine + A + H2O (eIF5A is the eukaryotic translation initiation factor 5A)
Source tissue: brain
Variants: E57G (site-directed mutagenesis, the substitution located at one of the four conserved His-Glu pairs, the potential metal coordination sites, results in severe reduction of deoxyhypusine hydroxylase activity compared to the wild-type enzyme); a deletion at the HEAT-repeats 1-3, potential metal coordination sites, results in complete losses of deoxyhypusine hydroxylase activity, the different clones encoding the enzyme show differing activity, overview
Subunits: x * 33000, about, sequence calculation
Molecular weight: 33000 Da (x * 33000, about, sequence calculation)
pI: 4.9 (about, sequence calculation)
Cloning: DNA and amino acid sequence determination and analysis, different clones, sequence comparisons, expression of GST-tagged wild-type and mutant enzymes in Escherichia coli strain JM109
Purification: recombinant GST-tagged wild-type and mutant enzymes from Escherichia coli strain JM109 by glutathione affinity chromatography, the GST-tag is cleaved off
Names used: deoxyhypusine hydroxylase

Frommholz, D.; Kusch, P.; Blavid, R.; Scheer, H.; Tu, J.M.; Marcus, K.; Zhao, K.H.; Atemnkeng, V.; Marciniak, J.; Kaiser, A.E. Completing the hypusine pathway in Plasmodium (2009), FEBS J., 276, 5881-5891.
Organisms: Plasmodium falciparum
Protein: C9QNK6
Natural substrates and products: DOHH activity completes hypusine biosynthesis via hydroxylation and thereby completes eukaryotic translation initiation factor eIF-5A formation
Molecular weight: 42000 Da (histidine-tagged recombinant DOHH, determined by SDS-PAGE); 46450 Da (theoretical)
pH optimum: 7.4 (activity assay)
Temperature optimum: 37 °C (activity assay)
pI: 4.96 (theoretical)
Cloning: into the pST-Acceptor vector for sequencing, into the vectors pET-15b and pET-28a for expression in Escherichia coli BL21DE3 cells
Purification: performed by nickel-chelate affinity chromatography under native conditions
Names used: deoxyhypusine hydroxylase; DOHH

Patel, P.H.; Costa-Mattioli, M.; Schulze, K.L.; Bellen, H.J. The Drosophila deoxyhypusine hydroxylase homologue nero and its target eIF5A are required for cell growth and the regulation of autophagy (2009), J. Cell Biol., 185, 1181-1194.
Organisms: Drosophila melanogaster
Natural substrates and products: DOHH hydroxylates deoxyhypusine and irreversibly completes the hypusination process, the eukaryotic translation initiation factor eIF-5A is the sole known target of hypusination
Metals and ions: Iron
Localisation: endoplasmic reticulum
Source tissue: garland cell (larval garland cell); larva; wing disc (larval imaginal disc cell)
Molecular weight: 39000 Da (determined by SDS-PAGE and Western Blot analysis)
Names used: deoxyhypusine hydroxylase; deoxyhypusine hydroxylase homologue nero; DOOH; nero

Vu, V.V.; Emerson, J.P.; Martinho, M.; Kim, Y.S.; Muenck, E.; Park, M.H.; Que, L. Human deoxyhypusine hydroxylase, an enzyme involved in regulating cell growth, activates O2 with a nonheme diiron center (2009), Proc. Natl. Acad. Sci. USA, 106, 14814-14819.
Organisms: Homo sapiens
Natural substrates and products: eukaryotic translation initiation factor eIF-5A deoxyhypusine + O2 + AH2 -> eukaryotic translation initiation factor eIF-5A hypusine + H2O + A
Substrates and products: eukaryotic translation initiation factor eIF-5A deoxyhypusine + O2 + AH2 -> eukaryotic translation initiation factor eIF-5A hypusine + H2O + A
Metals and ions: Fe2+
Temperature optimum: 22 activity assay at room temperature
Cloning: for expression in Escherichia coli cells
Application: medicine inhibition of DOHH leads to a decrease of hypusine-containing eIF5A and inhibition of eukaryotic cell growth, consequently, these results suggest that eIF5A and DOHH could be promising targets for antitumor and anti-HIV-1 therapies
Names used: deoxyhypusine hydroxylase; hDOHH
pH Optimum: 7.5 activity assay

Hoque, M.; Hanauske-Abel, H.M.; Palumbo, P.; Saxena, D.; DAlliessi Gandolfi, D.; Park, M.H.; Peery, T.; Mathews, M.B. Inhibition of HIV-1 gene expression by Ciclopirox and Deferiprone, drugs that prevent hypusination of eukaryotic initiation factor 5A (2009), Retrovirology, 6, 90.
Organisms: Homo sapiens
Natural substrates and products: DOHH hydroxylates the deoxyhypusyl-eukaryotic translation initiation factor eIF5A intermediate to hyposine-containing mature eIF5A using molecular oxygen
Inhibitors (-): ciclopirox (CPX, topical fungicide); deferiprone (DEF, systemic medicinal iron chelator)
Source tissue: PBMC cell line
Application: medicine (the results support the concept that drugs targeting DOHH should be tested clinically for HIV-1 inhibition and could be developed as antiretrovirals)
Names used: deoxyhypusine hydroxylase; DOHH

Park, M.H.; Nishimura, K.; Zanelli, C.F.; Valentini, S.R. Functional significance of eIF5A and its hypusine modification in eukaryotes (2010), Amino Acids, 38, 491-500.
Organisms: Bos taurus, Caenorhabditis elegans, Drosophila melanogaster, Homo sapiens, Saccharomyces cerevisiae, Schizosaccharomyces pombe
Protein: gene Mmd1 [Schizosaccharomyces pombe]
Natural substrates and products: eIF5A-N6-(4-aminobutyl)-L-lysine + AH2 + O2 -> eIF5A-N6-(4-amino-2-hydroxybutyl)-L-lysine + A + H2O (different eIF5A isozymes exist, no activity with eIF5A mutant K51R, that lacks hypusine. The unique posttranslational modification occurs in only one cellular protein, the eukaryotic translation initiation factor 5A, eIF5A) [Saccharomyces cerevisiae]; eIF5A-N6-(4-aminobutyl)-L-lysine + AH2 + O2 -> eIF5A-N6-(4-amino-2-hydroxybutyl)-L-lysine + A + H2O (different eIF5A isozymes exist. The unique posttranslational modification occurs in only one cellular protein, the eukaryotic translation initiation factor 5A, eIF5A) [Homo sapiens, Caenorhabditis elegans]; eIF5A-N6-(4-aminobutyl)-L-lysine + AH2 + O2 -> eIF5A-N6-(4-amino-2-hydroxybutyl)-L-lysine + A + H2O (the unique posttranslational modification occurs in only one cellular protein, the eukaryotic translation initiation factor 5A, eIF5A) [Drosophila melanogaster, Bos taurus, Schizosaccharomyces pombe]
Substrates and products: eIF5A-N6-(4-aminobutyl)-L-lysine + AH2 + O2 -> eIF5A-N6-(4-amino-2-hydroxybutyl)-L-lysine + A + H2O [Drosophila melanogaster, Homo sapiens, Saccharomyces cerevisiae, Bos taurus, Schizosaccharomyces pombe, Caenorhabditis elegans]
Metals and ions: Fe2+ (the enzyme contains a nonheme diiron active center that activates O2) [Drosophila melanogaster, Homo sapiens, Saccharomyces cerevisiae, Bos taurus, Schizosaccharomyces pombe, Caenorhabditis elegans]
Inhibitors (-): a number of metal-chelating inhibitors of DOHH causes growth inhibition and G1 cell cycle arrest in mammalian cells [Bos taurus, Homo sapiens]
Function: evolution (the deoxyhypusine/hypusine synthetic pathway has evolved in archaea and eukaryotes, evolution of eIF5A and the hypusine pathway, overview) [Drosophila melanogaster, Homo sapiens, Saccharomyces cerevisiae, Bos taurus, Schizosaccharomyces pombe, Caenorhabditis elegans]; malfunction (inactivation of DOHH is recessively lethal) [Caenorhabditis elegans]; malfunction (inactivation of DOHH is recessively lethal, phenotypes resulting from depletion of DOHH and hypusine-modified eIF5A, overview) [Drosophila melanogaster]; metabolism (hypusine is synthesized exclusively in the eukaryotic translation initiation factor 5A, eIF5A, by two sequential enzymatic steps involving deoxyhypusine synthase, DHS, and deoxyhypusine hydroxylase, DOHH. The polyamine spermidine has an independent and specific function as the source of the 4-aminobutyl portion of hypusine, N6-(4-amino-2-hydroxybutyl)-lysine, in the essential cellular protein eIF5A) [Drosophila melanogaster, Homo sapiens, Saccharomyces cerevisiae, Bos taurus, Schizosaccharomyces pombe, Caenorhabditis elegans]; physiological function (requirement for eIF5A and for the hypusine modification enzymes in cell viability and growth) [Homo sapiens, Bos taurus]; physiological function (requirement for eIF5A and for the hypusine modification enzymes in cell viability and growth, but DOHH is not an essential gene in yeast, as a DOHH null strain is viable and grows at a rate slightly slower than the wild-type strain. Even though endogenous yeast eIF5A mostly exists as the fully modified hypusine form. EIF5A binds only to translating ribosomes and in a hypusine-dependent manner playing a a direct role in translation elongation, overview) [Saccharomyces cerevisiae]; physiological function (requirement for eIF5A and for the hypusine modification enzymes in cell viability and growth. Role for DOHH, or eIF5A, in micro-tubule assembly and mitochondrial function) [Schizosaccharomyces pombe]; physiological function (requirement for eIF5A and for the hypusine modification enzymes in cell viability and growth. The DOHH gene is essential) [Drosophila melanogaster, Caenorhabditis elegans]
Source tissue: germ cell [Caenorhabditis elegans]; gonad [Caenorhabditis elegans]
Variants: E66K (mutation E66K in the DOHH homologue gene, Mmd1, causes a temperature-sensitive growth phenotype and altered mitochondrial morphology and distribution) [Schizosaccharomyces pombe]; single copy gene dohh inactivation of deoxyhypusine hydroxylase [Saccharomyces cerevisiae]
Cloning: single copy gene dohh [Saccharomyces cerevisiae]
Application: drug development (eIF5A and the hypusine biosynthetic enzymes are potential targets for intervention in aberrant cell proliferation) [Drosophila melanogaster, Homo sapiens, Saccharomyces cerevisiae, Bos taurus, Schizosaccharomyces pombe, Caenorhabditis elegans]
Names used: deoxyhypusine hydroxylase [Drosophila melanogaster, Homo sapiens, Saccharomyces cerevisiae, Bos taurus, Schizosaccharomyces pombe, Caenorhabditis elegans]; DOHH [Drosophila melanogaster, Homo sapiens, Saccharomyces cerevisiae, Bos taurus, Schizosaccharomyces pombe, Caenorhabditis elegans]